A lipid-related gene of Danio rerio (LIPID MAPS Proteome Database).

EC Number: 5.3.99.3
Catalytic Activity: (5Z,13E)-(15S)-9-alpha,11-alpha-epidioxy-15- hydroxyprosta-5,13-dienoate = (5Z,13E)-(15S)-11-alpha,15- dihydroxy-9-oxoprosta-5,13-dienoate. {ECO:0000250 UniProtKB:Q66LN0}.
Enzyme Regulation: Isomerase activity is increased by sulfhydril compounds. Dithiothreitol (DTT) is most effective, followed by glutathione (GSH) and 2-mercaptoethanol. {ECO:0000250 UniProtKB:Q66LN0}.
Function: Isomerase that catalyzes the conversion of PGH2 into the more stable prostaglandin E2 (PGE2). {ECO:0000250 UniProtKB:Q66LN0}.
Pathway: Lipid metabolism; prostaglandin biosynthesis. {ECO:0000250 UniProtKB:Q66LN0}.
Similarity: Belongs to the GST superfamily. {ECO:0000305}.
Similarity: Contains 1 GST C-terminal domain. {ECO:0000305}.
Similarity: Contains 1 GST N-terminal domain. {ECO:0000305}.
Subcellular Location: Golgi apparatus membrane {ECO:0000250 UniProtKB:Q9H7Z7}; Single-pass membrane protein {ECO:0000250 UniProtKB:Q9H7Z7}.
Subunit: Homodimer. {ECO:0000250 UniProtKB:Q66LN0}.
KEGG pathways: Arachidonic acid metabolism; Metabolic pathways
GO function: electron carrier activity (IEA); glutathione binding (ISS); heme binding (ISS); lyase activity (ISS); prostaglandin-E synthase activity (IEA); protein disulfide oxidoreductase activity (IEA)
GO process: cell redox homeostasis (IEA); prostaglandin biosynthetic process (IEA)
GO component: integral component of membrane (IEA)
Domains: Glutaredoxin; Glutaredoxin active site; Glutathione S-transferase, C-terminal; Glutathione S-transferase, C-terminal-like; Thioredoxin-like fold

This is ptgesl, prostaglandin E synthase 2-like (Danio rerio).